Relations of Homo sapiens CFAP184 in Comparative Toxicogenomics Database, through Pathway Commons
This database curates links between chemicals and genes. Its gene-to-gene pairs are inferred by rule, often only because both genes are linked to the same chemical, so the cited papers may not show a direct effect.

CFAP184 is affected by 2-palmitoylglycerol [PMID 37199045]; BKM120 [PMID 36139627]; CGP 52608 [PMID 28238834]; Licochalcone B [PMID 33647349]; N(alpha)-methyl-L-tryptophan [PMID 31054353]; aflatoxin B1 [PMID 21641981]; all-trans-retinoic acid [PMID 23724009]; amiodarone [PMID 19774075]; benzo[a]pyrene [PMID 27901495]; cadmium atom [PMID 24376830]; carbamazepine [PMID 25979313]; cisplatin [PMID 27392435]; ethylparaben [PMID 37690743]; methyl methanesulfonate [PMID 23649840, 26011545]; ozone [PMID 35430440]; rotenone [PMID 29955902]; sodium arsenite [PMID 34032870]; sotorasib [PMID 36139627]; sunitinib [PMID 31533062]; trametinib [PMID 36139627]; trichostatin A [PMID 28542535]; valproic acid [PMID 29154799].
CFAP184 is in a complex with RORA.